A glycan

Properties
- Mass: 2370.2
- Composition: (Gal)2 (GlcNAc)4 (LFuc)1 (Man)3 (Neu5Ac)2

The glycan described above: (Gal)2 (GlcNAc)4 (LFuc)1 (Man)3 (Neu5Ac)2
KEGG glycan G03840

Cross-references
- CCSD
- GlyTouCan: G30618VC
- JCGGDB: JCGG-STR010501
